Hydrogen sulfide biosynthesis in Aliivibrio fischeri (strain MJ11) (Vibrio fischeri)

Class: Sulfur metabolism

Sub-pathway: sulfite from sulfate
Step 1 of 3: Sulfate adenylyltransferase subunit 2, gene cysD (VFMJ11_0307), UniProt B5FGJ8, EC 2.7.7.4
  sulfate + ATP + H(+) = adenosine 5'-phosphosulfate + diphosphate [RHEA:18133]
  Evidence for the pathway: by sequence model
Step 1 of 3: Sulfate adenylyltransferase subunit 1, gene cysN (VFMJ11_0308), UniProt B5FGJ9, EC 2.7.7.4
  sulfate + ATP + H(+) = adenosine 5'-phosphosulfate + diphosphate [RHEA:18133]
  Function: With CysD forms the ATP sulfurylase (ATPS) that catalyzes the adenylation of sulfate producing adenosine 5'-phosphosulfate (APS) and diphosphate, the first enzymatic step in sulfur assimilation pathway. APS synthesis involves the formation of a high-energy phosphoric-sulfuric acid anhydride bond driven by GTP hydrolysis by CysN coupled to ATP hydrolysis by CysD.
  Evidence for the pathway: by sequence model
Step 3 of 3: Phosphoadenosine 5'-phosphosulfate reductase, gene cysH (VFMJ11_0299), UniProt B5FGJ0, EC 1.8.4.8
  [thioredoxin]-disulfide + sulfite + adenosine 3',5'-bisphosphate + 2 H(+) = [thioredoxin]-dithiol + 3'-phosphoadenylyl sulfate [RHEA:11724]
  Location: Cytoplasm
  Evidence for the pathway: by sequence model

Sub-pathway: hydrogen sulfide from sulfite (NADPH route)
Step 1 of 1: Sulfite reductase [NADPH] hemoprotein beta-component, gene cysI (VFMJ11_0298), UniProt B5FGI9, EC 1.8.1.2
  hydrogen sulfide + 3 NADP(+) + 3 H2O = sulfite + 3 NADPH + 4 H(+) [RHEA:13801]
  Cofactors: siroheme, [4Fe-4S] cluster
  Function: Component of the sulfite reductase complex that catalyzes the 6-electron reduction of sulfite to sulfide. This is one of several activities required for the biosynthesis of L-cysteine from sulfate.
  Evidence for the pathway: by sequence model
